Type: protein
Organism: Homo sapiens

Curated causal relations that act on it:
- Corticotropin (Pro-opiomelanocortin) up-regulates the quantity of [this protein] (indirect).
  Evidence (PMID 24631756; Homo sapiens): CTH signaling promotes the single steroidogenic rate limiting step, which is the conversion of cholesterol to pregnenolone by Cholesterol Side-Chain Cleavage Enzyme (P450scc), encoded in the CYP11A1 gene. This is conferred by a direct stimulating effect of ACTH on the promoter of CYP11A1 (Chung et al., 1997, Liu and Simpson, 1997, Hu et al., 2001). Further, it stimulates conversion of pregnenolone to 17-hydroxypregnenolone by upregulating the expression of 3β hydroxysteroid dehydrogenase enzyme (3β-HSD)

Regulated entity: HSD3B1
Identifier: P14060
Protein name: 3 beta-hydroxysteroid dehydrogenase/Delta 5-->4-isomerase type 1